HsiF3 hypothetical protein (hsiF3, PA2368)

Organism: Pseudomonas aeruginosa PAO1
Location: Unknown
General function: amine metabolic process
Specific function: copper ion binding, quinone binding

Gene Ontology:
Function: copper ion binding; quinone binding
Process: amine metabolic process